Operon: trmK-yqfO operon
Species: Bacillus subtilis 168
Database: SubtiWiki

Genes in order:
1. trmK (BSU_25180): tRNA:m1A22 methyl transferase
2. yqfO (BSU_25170): similar to GTP cyclohydrolase
